purine degradation II (anaerobic)

Organism: Mycoplasma genitalium G37
Source: MgenCyc 16.0

Identifier: PWY_5497
Pathway class: Pathway
